MNXR174796: monosaccharide-transporting ATPase

Reaction: sedoheptulose [side 1] + H(+) [side 1] + ADP [side 1] + phosphate [side 1] = sedoheptulose [side 2] + ATP [side 1] + H2O [side 1]
Mass and charge balanced. Transport between compartments.
EC numbers: 3.6.3.17 (Transferred entry: 7.5.2.8)

The same reaction in each source database:
- ModelSEED rxn18476 (monosaccharide-transporting ATPase; 3.6.3.17-RXN.ce.metaexp.SEDOHEPTULOSE_SEDOHEPTULOSE; ATP phosphohydrolase (monosaccharide-importing)): H2O [inside] + ATP [inside] + Volemulose [outside] = ADP [inside] + Phosphate [inside] + H+ [inside] + Volemulose [inside]
